Pathway figure: Complex natural product production methods and options
Paper: Complex natural product production methods and options. Dongwon Park, et al. Synth Syst Biotechnol. 2021 Mar;6(1):1-11. PMC7803631, F3a
Text mining of the figure suggests these Homo sapiens genes: BCR, ETV5, CACNA1E, NDUFB9, C2, CLU, ADAM8

Caption: Cell free biosynthesis for erythromycin A. The erythromycin A biosynthetic pathway (a) color-coded for steps leading to complete compound formation. Cell free biosynthesis for TDP-4′-keto-6′-deoxy glucose using plasmids pGJZ10 (indicated []) and pGro7 (providing the GroEL/ES chaperonin genes), using a plasmid expressing eGFP as a negative control and compared to samples with pGJZ10 and pGJZ10+pGro7 as analyzed by LC-MS (b). Cell free production for TDP-l-mycarose and TDP-d-desosamine using pTailoring previously described [] (c). Cell free biosynthesis of 6-deoxyerythronolide B (6dEB) using plasmids pDEBS [] assessed by LC-MS (d). Combining the pTailoring plasmid with the 6dEB molecule indicated erythromycin A formation by LC-MS (e). Cell free extract was prepared as follows: 10 mL of overnight-cultured E. coli BL21 Star (DE3) was inoculated in 1 L of 2 × YTPG medium (10 g/L yeast extract, 16 g/L tryptone, 3 g/L K2HPO4, 7 g/L KH2PO4, 5 g/L NaCl, and 18 g/L glucose) and grown at 37 °C with 250 rpm shaking. The culture was induced with 0.5 mM IPTG at an OD600nm of 0.6–0.8, and the cells were grown until OD600nm 3.5. The cells were harvested by centrifuge (8000 rpm, 10 min) and washed thrice with S30 Buffer (10 mM Tris-acetate, 14 mM Mg(OAc)2, 60 mM KOAc, 5 mM DTT) and stored at −80 °C after flash-freeze using liquid nitrogen. The cells were resuspended in S30 Buffer (1.2 g/mL) and aliquoted to 1.5 mL. Aliquots were sonicated with a FB50 (Thermo Fisher) sonifier with a 3 mm microtip (10 s on/10 s off) 5 times. The extract was prepared by collecting supernatant after 12,000 rpm of centrifugation. Cell free natural product biosynthesis was performed by using eGFP plasmid DNA as a control and a reaction buffer with the following contents: 1.2 mM ATP; 0.85 mM each of GTP, UTP and CTP; 34 μg/mL folinic acid; 171 μg/mL T7 RNA polymerase; 2 mM each of the 20 translatable amino acids, 0.33 mM nicotinamide adenine dinucleotide (NAD), 0.26 mM coenzyme A (CoA), 33 mM PEP, 130 mM potassium glutamate, 10 mM ammonium glutamate, 12 mM magnesium glutamate, 1.5 mM spermidine, 1 mM putrescine, 57 mM HEPES, 4 mM sodium oxalate, and 1 μL of 20 mg/mL Sfp []. To the reaction buffer, 0.25 volume of cell extract (described above) and 20 μg/mL plasmid DNA were added to reach a final volume of 25 μL. The reaction was held for 20 h at 30 °C and the required natural product metabolic substrates were added: gluocse-1-phosphate (10 mM) and dTTP (10 mM) for tailoring sugar biosynthesis, and propionyl-CoA (1 mM) and methyl malonyl-CoA (6 mM) for 6dEB biosynthesis. After 20 h, the samples were moved to −20 °C prior to SDS-PAGE and LC-MS analysis. Samples were prepared for analysis by diluting three times in LC-MS grade methanol and centrifuging at 13,000 rpm for 15 min with supernatant used for analysis. Erythromycin and 6dEB samples were applied to a Thermo Scientific Orbitrap XL with a C-18 analytical column. TDP-deoxysugar samples (mycarose, desosamine) were measured by Agilent G6545A quadrupole-time-of-flight (Q-TOF) using an XBridge Shield RP18 3.5 μm, 3.0 mm × 150 mm column from Waters. All MS analyses were conducted in positive ion mode. A linear gradient of 80% buffer A (95% water/5% acetonitrile/0.1% formic acid) to 100% buffer B (5% water/95% acetonitrile/0.1% formic acid) was used at a flow rate of 10 μL/min for the LC.
